Text mining of the figure suggests these Homo sapiens genes: BACE1, CXCR2, MTOR, NGF, BDNF, JAK2
Text mining of the figure suggests these Mus musculus genes: Bace1, Cxcr2, Mtor, Mch, Ngf, Bdnf, Jak2

Caption: Mechanisms of action of triptolide in neurological diseases. The mechanisms of action of triptolide in neurological diseases involves neuroinflammation, neurotrophic effects, and other neuroprotective effects. It attenuates neuroinflammation and regulate inflammation levels in microglia and neuron, as evidenced by increased expression of anti-inflammatory factors and decreased expression of pro-inflammatory factors. Signaling pathways such as NF-kB are involved in this regulation. In addition, current studies have reported neurotrophic effects of triptolide for neurological diseases. Triptolide increases the expression levels of NGF, synaptophysin, neuroligin-1, and BDNF mRNA, and it also inhibits astrogliosis and excessive glial scar, which is associated with the regulation of JAK2/STAT3 signaling pathway. Furthermore, triptolide can act directly on neurons and thus exert neuroprotective effects by affecting other signaling pathways such as autophagy and apoptosis.
Paper: The therapeutic potential of triptolide and celastrol in neurological diseases. Yueran Cui, et al. Front Pharmacol. 2022;13:1024955. PMC9626530, F2
Pathway figure: Therapeutic potential of triptolide and celastrol in neurological diseases
